# 2-hydroxymuconate semialdehyde:NAD+ 6-oxidoreductase
KEGG reaction R02762

Equation
2-Hydroxymuconate semialdehyde + NAD+ + H2O <=> 2-Hydroxymuconate + NADH + H+

Compounds
  H2O (C00001, H2O)
  NAD+ (C00003, C21H28N7O14P2)
  NADH (C00004, C21H29N7O14P2)
  H+ (C00080, H)
  2-Hydroxymuconate semialdehyde (C00682, C6H6O4)
  2-Hydroxymuconate (C02501, C6H6O5)

Substrate-product pairs
  NAD+ / NADH (RC00001)
  2-Hydroxymuconate semialdehyde / 2-Hydroxymuconate (RC00218)

Pathways
  Benzoate degradation (map00362)
  Metabolic pathways (map01100)
  Microbial metabolism in diverse environments (map01120)
  Degradation of aromatic compounds (map01220)

Modules
  Catechol meta-cleavage, catechol => acetyl-CoA / 4-methylcatechol => propanoyl-CoA (M00569)

Enzymes
  2-hydroxymuconate-6-semialdehyde dehydrogenase (EC 1.2.1.85)

Orthologs
  aminomuconate-semialdehyde/2-hydroxymuconate-6-semialdehyde dehydrogenase (dmpC, xylG, K10217)

Cross-references
  RHEA: 34222
